Drug: Hangebyakujutsutemmato
KEGG drug D07034

[Properties]
Component: Pinellia tuber, Atractylodes rhizome, Citrus unshiu peel, Poria sclerotium, Gastrodia tuber, Hordei fructus germinatus, Astragalus root, Ginseng, Alisma rhizome, Phellodendron bark, Ginger

[Efficacy]
Analgesic, Anti-emetic, Antivertigo, Sedative, Stomachic

[Classification]
Therapeutic category of drugs in Japan > 5  Crude drugs and Chinese medicine formulations > 52  Traditional Chinese medicines > 520  Traditional Chinese medicines > 5200  Traditional Chinese medicines
Classification of Japanese OTC drugs > Kampo preparations > 78 Kampo formulas (210 formulas)
Risk category of Japanese OTC drugs > Second-class OTC drugs > TCM formulas > Hangebyakujutsutemmato
Traditional Chinese Medicine in Japan > Formulas > Formulas for stomach > Formulas for calming stomachache
Traditional Chinese Medicine in Japan > Formulas > Formulas for warming the interior > Formulas for warming the interior
Traditional Chinese Medicine in Japan > Formulas > Other formulas > Formulas for treating rhinitis and sinusitis

[Comment]
Therapeutic category: 5200
Product: D07034<JP>

[Cross-references]
PubChem: 51091376
